Organism: Mus musculus
Source: PhosphoSitePlus kinase-substrate dataset
Notation: residue and position, then seven residues on each side, with modifiable residues in lower case

Substrates (7):
- Tacc3 (transforming, acidic coiled-coil containing protein 3): S347 ESAWRKQsLyVKFDP (in vivo, human kinase)
- Plk1 (polo like kinase 1): T210 YEGERKKtLCGtPNY in Pkinase (in vivo)
- Kifap3 (kinesin-associated protein 3): S102 YLQNRRDsLPGKEKK in KAP (in vitro)
- Cpeb1 (cytoplasmic polyadenylation element binding protein 1): T171 VRGSRLDtRPILDsR in CEBP1_N (in vitro, human kinase); S177 DtRPILDsRSSsPSD in CEBP1_N (in vitro, human kinase); T171 VRGSRLDtRPILDsR in CEBP1_N (in vivo and in vitro)
- Ndel1 (nudE neurodevelopment protein 1 like 1): S251 LtPSARIsALNIVGD in NUDE_C (in vivo and in vitro, human kinase)
- Cdc25b (cell division cycle 25B): S351 VQSKRRKsVtPLEEQ in M-inducer_phosp (in vivo)
- Atp6v1a (ATPase, H+ transporting, lysosomal V1 subunit A): S175 LPPRNRGsVTYIAPP in ATP-synt_ab_Xtn (in vivo and in vitro, human kinase)

Kinase: Aurka (aurora kinase A)
